Candidate Homo sapiens genes, from OCR of the figure and alias matching: F2, RPE, CIT, MAL, KIT, IDH2, OGDH

Caption: Quiescent (A) and activated (B) metabolism in differentiated mammalian cells. In differentiated mammalian cells, including mucosal epithelial cells (MEC) and non-activated immune cells, the metabolism is characterized by low catabolic and anabolic activities. Low carbon fluxes fed by glucose and/or fatty acids run through glycolysis, PPP, and the TCA cycle; oxidative phosphorylation (OXPHOS) is the predominant source of ATP. The metabolism of metabolically activated cells (B) is characterized by enhanced glucose uptake, highly activated (“aerobic”) glycolysis, reduced entrance of pyruvate into the TCA cycle and reduced OXPHOS. ATP is mainly produced by substrate phosphorylation in the glycolytic pathway. In addition these cells show often increased glutaminolysis which replenishes the TCA cycle, leading to citrate (eventually via reverse IDH) which is transported into the cytosol where it is converted by the ATP-dependent citrate lyase (ACL) into oxaloacetate and acetyl-CoA, two metabolites serving for biosynthesis of fatty acids/lipids and amino acids. ß-oxidation is inhibited. Metabolites of GL: G6P, glucose-6P; F6P, fructose-6P; FBP, fructose-1,6 biphosphate; DHAP, dihydroxyacetonephosphate; GAP, glyceraldehyde-3P; PEP, phosphoenolpyruvate. Metabolites of the PPP: 6PGL, 6-phosphogluconolactone; 6PG, 6-phosphogluconate; Ru5P, ribulose-5P; X5P, xylulose-5P; R5P, ribose-5P; S7P, sedoheptulose-7P; E4P, erythrose-4P. Metabolites of the tricarboxylic acid (TCA) cycle: OAA, oxaloacetate; CIT, citrate; ICIT, Isocitrate; α-OXO, alpha-oxoglutarate; SUC, succinate, FUM, fumarate, MAL, malate. Enzymes of the GL: GLUT, glucose transporter; PGI, phosphoglucoisomerase; PFK, phosphofructokinase; FBA, fructobisphosphate aldolase; PK, pyruvatekinase. PDH, pyuvate dehydrogenase. LDH, lactate dehydrogenase. Enzymes of the PPP: G6PDH, glucose-6P dehydrogenase; 6PGLase, 6-phosphogluconolactonase; 6PGDH, 6-phosphogluconate dehydrogenase; RPE, Ru5P-epimerase; RPI, Ru5P-isomerase; TKT, transketolase; TAL, transaldolase. Enzymes of the TCA cycle: CS, citrate synthase; ICD, isocitratedehydogenase; OGDH, oxoglutarate dehydrogenase; SDH, succinate dehydrogenase; FUMH, fumarate hydratase; MDH, malate dehydrogenase. Glutaminolysis (GLNLY): SLC1A5, ASCT2, glutamine transporters, GLS, glutaminase; GDH, glutamate dehydrogenase.
Paper: To Eat and to Be Eaten: Mutual Metabolic Adaptations of Immune Cells and Intracellular Bacterial Pathogens upon Infection. Wolfgang Eisenreich, et al. Front Cell Infect Microbiol. 2017;7:316. PMC5508010, F4
Pathway figure: Quiescent (A) and activated (B) metabolism in differentiated mammalian cells
